Ligand: Ptk7
Organism: Mus musculus
Protein name: Inactive tyrosine-protein kinase 7

Receptors in cell-cell communication lists:
- Adgrd1 (Adhesion G protein-coupled receptor D1): listed by ConnectomeDB2025; inferred from the human pair; PMID 37354459